RHEA:38095: tocopherol C-methyltransferase

Enzyme classification: EC 2.1.1.95, tocopherol C-methyltransferase
Equation: gamma-tocotrienol + S-adenosyl-L-methionine = alpha-tocotrienol + S-adenosyl-L-homocysteine + H(+)
Participants:
- gamma-tocotrienol [γ-tocotrienol]: CHEBI:33277; formula C28H42O2, charge 0; SMILES CC(C)=CCC/C(C)=C/CC/C(C)=C/CC[C@]1(C)CCc2cc(O)c(C)c(C)c2O1
- S-adenosyl-L-methionine [S-adenosyl-L-methionine zwitterion]: CHEBI:59789; formula C15H23N6O5S, charge 1; SMILES C[S+](CC[C@H]([NH3+])C(=O)[O-])C[C@H]1O[C@@H](n2cnc3c(N)ncnc32)[C@H](O)[C@@H]1O
- alpha-tocotrienol [α-tocotrienol]: CHEBI:33270; formula C29H44O2, charge 0; SMILES CC(C)=CCC/C(C)=C/CC/C(C)=C/CC[C@]1(C)CCc2c(C)c(O)c(C)c(C)c2O1
- S-adenosyl-L-homocysteine [S-adenosyl-L-homocysteine zwitterion]: CHEBI:57856; formula C14H20N6O5S, charge 0; SMILES Nc1ncnc2c1ncn2[C@@H]1O[C@H](CSCC[C@H]([NH3+])C(=O)[O-])[C@@H](O)[C@H]1O
- H(+) [hydron]: CHEBI:15378; formula H, charge 1; SMILES [H+]
Reaction SMILES (left to right): CC(C)=CCC/C(C)=C/CC/C(C)=C/CC[C@]1(C)CCC2=C/C(O)=C(C)/C(C)=C\2O1.C[S+](CC[C@H]([NH3+])C(=O)[O-])C[C@H]1O[C@@H](N2C=NC3=C2N=CN=C3N)[C@H](O)[C@@H]1O>>CC(C)=CCC/C(C)=C/CC/C(C)=C/CC[C@]1(C)CCC2=C(C)/C(O)=C(C)/C(C)=C\2O1.NC1=NC=NC2=C1N=CN2[C@@H]1O[C@H](CSCC[C@H]([NH3+])C(=O)[O-])[C@@H](O)[C@H]1O.[H+]
Status: approved, chemically balanced.
Gene Ontology function: GO:0050342 tocopherol C-methyltransferase activity

Enzymes curated in Swiss-Prot (2 proteins, 2 organisms):
- Arabidopsis thaliana (Mouse-ear cress): VTE4, Tocopherol O-methyltransferase, chloroplastic (Q9ZSK1; experimental; PMID:9851934)
- Oryza sativa subsp. japonica (Rice): VTE4, Probable tocopherol O-methyltransferase, chloroplastic (Q6ZIK0; by similarity)

Literature: PMID:22763462, PMID:12492478
